trans-caffeate degradation (aerobic) (MetaCyc pathway; reactions matched in BKMS-react)

- 4-coumarate-CoA ligase (EC 6.2.1.12) [Arabidopsis thaliana 4CL1, 4CL2, 4CL3, 4CL4, 4CLL1, 4CLL2, 4CLL3, 4CLL6, 4CLL8]: ATP + caffeate + CoA = AMP + diphosphate + caffeoyl-CoA
   note: natural substrates
   ids: KEGG R01943; MetaCyc RXN-1126; SABIO-RK 12842,1996; BRENDA BS26
- vanillin dehydrogenase (EC 1.2.1.67) [Bacillus subtilis subsp. subtilis str. 168 yfmT]: protocatechualdehyde + NADP+ + H2O = protocatechuate + NADPH + 2 H+
   note: natural substrates
   ids: MetaCyc RXN-19745; BRENDA BS426964
- no enzyme assigned: 3-(3,4-dihydroxyphenyl)-3-hydroxypropanoate = (E)-caffeoyl-CoA + H2O
   note: natural substrates
   ids: MetaCyc RXN-19743
- no enzyme assigned: 3-(3,4-dihydroxyphenyl)-3-hydroxypropanoate = 3,4-dihydroxybenzaldehyde + acetyl-CoA
   note: natural substrates
   ids: MetaCyc RXN-19744
- xanthine dehydrogenase (EC 1.17.1.4) [Homo sapiens XDH; Mus musculus Xdh; Escherichia coli K-12 xdhA, xdhB; Arabidopsis thaliana XDH1, XDH2; Bacillus subtilis subsp. subtilis str. 168 pucA, pucC, pucD, pucE]; benzaldehyde dehydrogenase (NAD+) (EC 1.2.1.28) [Homo sapiens ALDH1A1, ALDH1B1, ALDH3A1, ALDH3B1; Mus musculus Aldh1a1, Aldh1b1, Aldh3a1, Aldh3b1; Bacillus subtilis subsp. subtilis str. 168 yfmT]; aryl-aldehyde dehydrogenase (EC 1.2.1.29); aldehyde dehydrogenase (NAD+) (EC 1.2.1.3) [Homo sapiens ALDH1A1, ALDH1B1, ALDH3A2, ALDH3B2, ALDH7A1, ALDH9A1, ALDH2; Mus musculus Aldh1a1, Aldh1a7, Aldh1b1, Aldh3a2, Aldh3b2, Aldh3b3, Aldh7a1, Aldh9a1, Aldh2; Saccharomyces cerevisiae S288C ALD2, ALD3, HFD1; Arabidopsis thaliana ALDH22A1, ALDH2B4, ALDH2B7, ALDH2C4, ALDH3F1, ALDH3H1, ALDH3I1, ALDH7B4; Bacillus subtilis subsp. subtilis str. 168 ywdH, aldX, dhaS, aldY]; vanillin dehydrogenase (EC 1.2.1.67) [Bacillus subtilis subsp. subtilis str. 168 yfmT]; benzaldehyde dehydrogenase (NADP+) (EC 1.2.1.7) [Homo sapiens ALDH3A1, ALDH3B1; Mus musculus Aldh3a1, Aldh3b1]: 3,4-dihydroxybenzaldehyde + NAD+ + H2O = 3,4-dihydroxybenzoate + NADH + H+
   note: natural substrates
   ids: MetaCyc RXN-19745_WOP; BRENDA BS258074
Gene names in square brackets are Swiss-Prot proteins with that EC number.